Pathway: CMP-3-deoxy-D-manno-octulosonate biosynthesis
Organism: Bartonella bacilliformis (strain ATCC 35685 / KC583 / Herrer 020/F12,63)

Class: Nucleotide-sugar biosynthesis

Sub-pathway: CMP-3-deoxy-D-manno-octulosonate from 3-deoxy-D-manno-octulosonate and CTP
Step 1 of 1: 3-deoxy-manno-octulosonate cytidylyltransferase, gene kdsB (BARBAKC583_1236), UniProt A1UU32, EC 2.7.7.38
  3-deoxy-alpha-D-manno-oct-2-ulosonate + CTP = CMP-3-deoxy-beta-D-manno-octulosonate + diphosphate [RHEA:23448]
  Location: Cytoplasm
  Function: Activates KDO (a required 8-carbon sugar) for incorporation into bacterial lipopolysaccharide in Gram-negative bacteria.
  Evidence for the pathway: by sequence model
